# TTK (TTK protein kinase)

Organism: Homo sapiens
Source: iPTMnet

Substrates (phosphorylation sites) (6):
- ABL1 (ABL proto-oncogene 1, non-receptor tyrosine kinase): T735 (SIGNOR); PMID 18794806
- CDCA8 (cell division cycle associated 8): T169 (SIGNOR); T230 (SIGNOR); T88 (SIGNOR); T94 (SIGNOR); T169 (UniProt); T230 (UniProt); T88 (UniProt); T94 (UniProt); PMID 19530738
- CHEK2 (checkpoint kinase 2): T68 (SIGNOR); PMID 15618221
- HSPA9 (heat shock protein family A (Hsp70) member 9): S65 (SIGNOR); T62 (SIGNOR); PMID 17573779
- TP53 (tumor protein p53): T18 (SIGNOR); PMID 19332559
- TTK (TTK protein kinase): T676 (RLIMS-P); S582 (SIGNOR); S677 (SIGNOR); S742 (SIGNOR); T675 (SIGNOR); T676 (SIGNOR); T686 (SIGNOR); T806 (SIGNOR); PMID 26354417, 18680479, 19120698
